Relations of Homo sapiens RNF170 in Comparative Toxicogenomics Database, through Pathway Commons
This database curates links between chemicals and genes. Its gene-to-gene pairs are inferred by rule, often only because both genes are linked to the same chemical, so the cited papers may not show a direct effect.

RNF170 has its expression controlled by INS [PMID 28628672].
RNF170 is affected by (-)-epigallocatechin 3-gallate [PMID 22079256]; 3-isobutyl-1-methyl-7H-xanthine [PMID 28628672]; Arsenic [PMID 25304211]; Lactic Acid [PMID 30851411]; N(alpha)-methyl-L-tryptophan [PMID 31054353]; aflatoxin B1 [PMID 30157460]; all-trans-retinoic acid [PMID 23724009]; aristolochic acid A [PMID 33212167]; benzo[a]pyrene [PMID 27901495]; bisphenol A [PMID 28628672, 33376534]; carbamazepine [PMID 25979313]; cobalt dichloride [PMID 19320972]; copper(II) sulfate [PMID 19549813]; cyclosporin A [PMID 25562108]; dexamethasone [PMID 28628672]; dicrotophos [PMID 28302478]; indometacin [PMID 28628672]; malathion [PMID 37047231]; methylmercury chloride [PMID 28001369]; paracetamol [PMID 21420995]; potassium chromate [PMID 22079256]; silicon dioxide [PMID 25351596]; sunitinib [PMID 31533062]; temozolomide [PMID 31758290]; trichostatin A [PMID 24935251].
RNF170 is affected by urethane [PMID 28818685]; valproic acid [PMID 24935251].